Pathway: iron-sulfur cluster biosynthesis
Organism: Pectobacterium carotovorum subsp. carotovorum (strain PC1)

Class: Cofactor biosynthesis

Member: Cysteine desulfurase IscS, gene iscS (PC1_3031), UniProt C6DBJ1, EC 2.8.1.7
  (sulfur carrier)-H + L-cysteine = (sulfur carrier)-SH + L-alanine [RHEA:43892]
  Cofactors: pyridoxal 5'-phosphate
  Location: Cytoplasm
  Function: Master enzyme that delivers sulfur to a number of partners involved in Fe-S cluster assembly, tRNA modification or cofactor biosynthesis. Catalyzes the removal of elemental sulfur atoms from cysteine to produce alanine. Functions as a sulfur delivery protein for Fe-S cluster synthesis onto IscU, an Fe-S scaffold assembly protein, as well as other S acceptor proteins.
  Evidence for the pathway: by sequence model
Member: Cysteine desulfuration protein SufE, gene sufE (PC1_2445), UniProt C6DKM5
  Location: Cytoplasm
  Function: Participates in cysteine desulfuration mediated by SufS. Cysteine desulfuration mobilizes sulfur from L-cysteine to yield L-alanine and constitutes an essential step in sulfur metabolism for biosynthesis of a variety of sulfur-containing biomolecules. Functions as a sulfur acceptor for SufS, by mediating the direct transfer of the sulfur atom from the S-sulfanylcysteine of SufS, an intermediate product of cysteine desulfuration process.
  Evidence for the pathway: by sequence model
Member: Cysteine desulfurase, gene sufS (PC1_2446), UniProt C6DKM6, EC 2.8.1.7, 4.4.1.16
  (sulfur carrier)-H + L-cysteine = (sulfur carrier)-SH + L-alanine [RHEA:43892]
  L-selenocysteine + AH2 = hydrogenselenide + L-alanine + A + H(+) [RHEA:11632]
  Cofactors: pyridoxal 5'-phosphate
  Location: Cytoplasm
  Evidence for the pathway: by sequence model
